Sodium Chloride (part 5 of 12)
Homo sapiens, Comparative Toxicogenomics Database, MeSH D012965

- [Sodium Chloride co-treated with Furaldehyde] results in increased expression of and affects the localization of H3-7 protein (PMID 38598786)
- [Sodium Chloride co-treated with Furaldehyde] results in decreased expression of HADHA protein (PMID 38598786)
- [Sodium Chloride co-treated with Furaldehyde] results in increased expression of and affects the localization of HADHA protein (PMID 38598786)
- [Sodium Chloride co-treated with pyrogallol 1,3-dimethyl ether] results in decreased expression of and affects the localization of HADHA protein (PMID 38598786)
- [Sodium Chloride co-treated with pyrogallol 1,3-dimethyl ether] results in increased expression of HADHA protein (PMID 38598786)
- [Sodium Chloride co-treated with Furaldehyde] results in increased expression of and affects the localization of HADHB protein (PMID 38598786)
- [Sodium Chloride co-treated with pyrogallol 1,3-dimethyl ether] results in decreased expression of and affects the localization of HADHB protein (PMID 38598786)
- [Sodium Chloride co-treated with pyrogallol 1,3-dimethyl ether] results in increased expression of HADHB protein (PMID 38598786)
- [Sodium Chloride co-treated with pyrogallol 1,3-dimethyl ether] results in decreased expression of HARS1 protein (PMID 38598786)
- [Sodium Chloride co-treated with pyrogallol 1,3-dimethyl ether] results in increased expression of and affects the localization of HARS1 protein (PMID 38598786)
- 2-(2-amino-3-methoxyphenyl)-4H-1-benzopyran-4-one inhibits the reaction [Sodium Chloride results in increased expression of HBEGF mRNA] (PMID 26800359)
- Apigenin inhibits the reaction [Sodium Chloride results in increased expression of HBEGF mRNA] (PMID 26800359)
- cyanidin inhibits the reaction [Sodium Chloride results in increased expression of HBEGF mRNA] (PMID 26800359)
- Dactinomycin inhibits the reaction [Sodium Chloride results in increased expression of HBEGF mRNA] (PMID 26800359)
- epigallocatechin gallate affects the reaction [Sodium Chloride results in increased expression of HBEGF mRNA] (PMID 26800359)
- Luteolin inhibits the reaction [Sodium Chloride results in increased expression of HBEGF mRNA] (PMID 26800359)
- myricetin affects the reaction [Sodium Chloride results in increased expression of HBEGF mRNA] (PMID 26800359)
- pyrazolanthrone inhibits the reaction [Sodium Chloride results in increased expression of HBEGF mRNA] (PMID 26800359)
- Quercetin inhibits the reaction [Sodium Chloride results in increased expression of HBEGF mRNA] (PMID 26800359)
- SB 203580 inhibits the reaction [Sodium Chloride results in increased expression of HBEGF mRNA] (PMID 26800359)
- [Sodium Chloride co-treated with Furaldehyde] results in decreased expression of and affects the localization of HDGF protein (PMID 38598786)
- [Sodium Chloride co-treated with Furaldehyde] results in increased expression of HDGF protein (PMID 38598786)
- [Sodium Chloride co-treated with pyrogallol 1,3-dimethyl ether] results in decreased expression of HDGF protein (PMID 38598786)
- [Sodium Chloride co-treated with pyrogallol 1,3-dimethyl ether] results in increased expression of and affects the localization of HDGF protein (PMID 38598786)
- [Sodium Chloride co-treated with Furaldehyde] results in decreased expression of HDLBP protein (PMID 38598786)
- [Sodium Chloride co-treated with Furaldehyde] results in increased expression of and affects the localization of HEBP2 protein (PMID 38598786)
- [Sodium Chloride co-treated with Furaldehyde] results in increased expression of HEBP2 protein (PMID 38598786)
- [Sodium Chloride co-treated with pyrogallol 1,3-dimethyl ether] results in decreased expression of HEBP2 protein (PMID 38598786)
- [Sodium Chloride co-treated with Furaldehyde] results in decreased expression of HECTD1 protein (PMID 38598786)
- [Sodium Chloride co-treated with Furaldehyde] results in increased expression of and affects the localization of HECTD1 protein (PMID 38598786)
- [Sodium Chloride co-treated with pyrogallol 1,3-dimethyl ether] results in decreased expression of and affects the localization of HECTD1 protein (PMID 38598786)
- [Sodium Chloride co-treated with pyrogallol 1,3-dimethyl ether] results in increased expression of HECTD1 protein (PMID 38598786)
- [Sodium Chloride co-treated with Furaldehyde] results in increased expression of and affects the localization of HEXB protein (PMID 38598786)
- [Sodium Chloride co-treated with Furaldehyde] results in decreased expression of and affects the localization of HGS protein (PMID 38598786)
- [Sodium Chloride co-treated with pyrogallol 1,3-dimethyl ether] results in increased expression of and affects the localization of HGS protein (PMID 38598786)
- [Sodium Chloride co-treated with pyrogallol 1,3-dimethyl ether] results in increased expression of and affects the localization of HINT1 protein (PMID 38598786)
- [Sodium Chloride co-treated with Furaldehyde] results in increased expression of and affects the localization of HIP1R protein (PMID 38598786)
- [Sodium Chloride co-treated with pyrogallol 1,3-dimethyl ether] results in decreased expression of and affects the localization of HIP1R protein (PMID 38598786)
- [Sodium Chloride co-treated with pyrogallol 1,3-dimethyl ether] results in decreased expression of HIP1R protein (PMID 38598786)
- [Sodium Chloride co-treated with Furaldehyde] results in decreased expression of HK1 protein (PMID 38598786)
- [Sodium Chloride co-treated with Furaldehyde] results in increased expression of and affects the localization of HK1 protein (PMID 38598786)
- [Sodium Chloride co-treated with Furaldehyde] results in decreased expression of and affects the localization of HLA-H protein (PMID 38598786)
- [Sodium Chloride co-treated with pyrogallol 1,3-dimethyl ether] results in increased expression of and affects the localization of HLA-H protein (PMID 38598786)
- [Sodium Chloride co-treated with Furaldehyde] results in decreased expression of and affects the localization of HMGA1 protein (PMID 38598786)
- [Sodium Chloride co-treated with Furaldehyde] results in increased expression of HMGA1 protein (PMID 38598786)
- [Sodium Chloride co-treated with pyrogallol 1,3-dimethyl ether] results in decreased expression of HMGA1 protein (PMID 38598786)
- [Sodium Chloride co-treated with pyrogallol 1,3-dimethyl ether] results in increased expression of and affects the localization of HMGA1 protein (PMID 38598786)
- [Sodium Chloride co-treated with Furaldehyde] results in decreased expression of and affects the localization of HMGA2 protein (PMID 38598786)
- [Sodium Chloride co-treated with Furaldehyde] results in increased expression of HMGA2 protein (PMID 38598786)
- [Sodium Chloride co-treated with pyrogallol 1,3-dimethyl ether] results in increased expression of and affects the localization of HMGA2 protein (PMID 38598786)
- [Sodium Chloride co-treated with Furaldehyde] results in increased expression of HMGB1 protein (PMID 38598786)
- [Sodium Chloride co-treated with pyrogallol 1,3-dimethyl ether] results in decreased expression of HMGB1 protein (PMID 38598786)
- [Sodium Chloride co-treated with pyrogallol 1,3-dimethyl ether] results in increased expression of and affects the localization of HMGB1 protein (PMID 38598786)
- [Sodium Chloride co-treated with Furaldehyde] results in increased expression of HMGCS1 protein (PMID 38598786)
- [Sodium Chloride co-treated with pyrogallol 1,3-dimethyl ether] results in increased expression of and affects the localization of HNRNPA0 protein (PMID 38598786)
- [Sodium Chloride co-treated with Furaldehyde] results in decreased expression of and affects the localization of HNRNPA1L2 protein (PMID 38598786)
- [Sodium Chloride co-treated with Furaldehyde] results in increased expression of HNRNPA1L2 protein (PMID 38598786)
- [Sodium Chloride co-treated with pyrogallol 1,3-dimethyl ether] results in decreased expression of HNRNPA1L2 protein (PMID 38598786)
- [Sodium Chloride co-treated with pyrogallol 1,3-dimethyl ether] results in increased expression of and affects the localization of HNRNPA1L2 protein (PMID 38598786)
- [Sodium Chloride co-treated with Furaldehyde] results in decreased expression of and affects the localization of HNRNPA2B1 protein (PMID 38598786)
- [Sodium Chloride co-treated with Furaldehyde] results in increased expression of HNRNPA2B1 protein (PMID 38598786)
- [Sodium Chloride co-treated with pyrogallol 1,3-dimethyl ether] results in decreased expression of HNRNPA2B1 protein (PMID 38598786)
- [Sodium Chloride co-treated with pyrogallol 1,3-dimethyl ether] results in increased expression of and affects the localization of HNRNPA2B1 protein (PMID 38598786)
- [Sodium Chloride co-treated with Furaldehyde] results in decreased expression of and affects the localization of HNRNPA3 protein (PMID 38598786)
- [Sodium Chloride co-treated with pyrogallol 1,3-dimethyl ether] results in decreased expression of HNRNPA3 protein (PMID 38598786)
- [Sodium Chloride co-treated with pyrogallol 1,3-dimethyl ether] results in increased expression of and affects the localization of HNRNPA3 protein (PMID 38598786)
- [Sodium Chloride co-treated with Furaldehyde] results in decreased expression of and affects the localization of HNRNPC protein (PMID 38598786)
- [Sodium Chloride co-treated with Furaldehyde] results in increased expression of HNRNPC protein (PMID 38598786)
- [Sodium Chloride co-treated with pyrogallol 1,3-dimethyl ether] results in decreased expression of HNRNPC protein (PMID 38598786)
- [Sodium Chloride co-treated with pyrogallol 1,3-dimethyl ether] results in increased expression of and affects the localization of HNRNPC protein (PMID 38598786)
- [Sodium Chloride co-treated with Furaldehyde] results in decreased expression of and affects the localization of HNRNPD protein (PMID 38598786)
- [Sodium Chloride co-treated with Furaldehyde] results in decreased expression of HNRNPF protein (PMID 38598786)
- [Sodium Chloride co-treated with pyrogallol 1,3-dimethyl ether] results in decreased expression of and affects the localization of HNRNPH2 protein (PMID 38598786)
- [Sodium Chloride co-treated with Furaldehyde] results in decreased expression of and affects the localization of HNRNPH3 protein (PMID 38598786)
- [Sodium Chloride co-treated with pyrogallol 1,3-dimethyl ether] results in increased expression of and affects the localization of HNRNPH3 protein (PMID 38598786)
- [Sodium Chloride co-treated with Furaldehyde] results in decreased expression of and affects the localization of HNRNPK protein (PMID 38598786)
- [Sodium Chloride co-treated with Furaldehyde] results in increased expression of HNRNPK protein (PMID 38598786)
- [Sodium Chloride co-treated with pyrogallol 1,3-dimethyl ether] results in decreased expression of HNRNPK protein (PMID 38598786)
- [Sodium Chloride co-treated with pyrogallol 1,3-dimethyl ether] results in increased expression of and affects the localization of HNRNPK protein (PMID 38598786)
- [Sodium Chloride co-treated with Furaldehyde] results in increased expression of and affects the localization of HNRNPL protein (PMID 38598786)
- [Sodium Chloride co-treated with Furaldehyde] results in decreased expression of HNRNPM protein (PMID 38598786)
- [Sodium Chloride co-treated with Furaldehyde] results in increased expression of and affects the localization of HNRNPM protein (PMID 38598786)
- [Sodium Chloride co-treated with pyrogallol 1,3-dimethyl ether] results in decreased expression of and affects the localization of HNRNPM protein (PMID 38598786)
- [Sodium Chloride co-treated with Furaldehyde] results in decreased expression of and affects the localization of HNRNPR protein (PMID 38598786)
- [Sodium Chloride co-treated with pyrogallol 1,3-dimethyl ether] results in decreased expression of HNRNPR protein (PMID 38598786)
- [Sodium Chloride co-treated with pyrogallol 1,3-dimethyl ether] results in increased expression of and affects the localization of HNRNPR protein (PMID 38598786)
- [Sodium Chloride co-treated with pyrogallol 1,3-dimethyl ether] results in increased expression of and affects the localization of HNRNPU protein (PMID 38598786)
- [Sodium Chloride co-treated with Furaldehyde] results in decreased expression of and affects the localization of HNRNPUL1 protein (PMID 38598786)
- [Sodium Chloride co-treated with pyrogallol 1,3-dimethyl ether] results in increased expression of and affects the localization of HNRNPUL1 protein (PMID 38598786)
- [Sodium Chloride co-treated with Furaldehyde] results in decreased expression of and affects the localization of HNRNPUL2 protein (PMID 38598786)
- [Sodium Chloride co-treated with pyrogallol 1,3-dimethyl ether] results in increased expression of and affects the localization of HNRNPUL2 protein (PMID 38598786)
- [Sodium Chloride co-treated with Furaldehyde] results in decreased expression of HP1BP3 protein (PMID 38598786)
- [Sodium Chloride co-treated with Furaldehyde] results in increased expression of and affects the localization of HP1BP3 protein (PMID 38598786)
- [Sodium Chloride co-treated with Furaldehyde] results in increased expression of and affects the localization of HSD17B10 protein (PMID 38598786)
- [Sodium Chloride co-treated with pyrogallol 1,3-dimethyl ether] results in increased expression of HSD17B10 protein (PMID 38598786)
- [Sodium Chloride co-treated with Furaldehyde] results in decreased expression of HSD17B12 protein (PMID 38598786)
- [Sodium Chloride co-treated with Furaldehyde] results in increased expression of and affects the localization of HSP90AA1 protein (PMID 38598786)
- [Sodium Chloride co-treated with pyrogallol 1,3-dimethyl ether] results in decreased expression of and affects the localization of HSP90AA1 protein (PMID 38598786)
- [Sodium Chloride co-treated with pyrogallol 1,3-dimethyl ether] results in decreased expression of and affects the localization of HSP90AB4P protein (PMID 38598786)
- [Sodium Chloride co-treated with Furaldehyde] results in increased expression of and affects the localization of HSP90B1 protein (PMID 38598786)
- [Sodium Chloride co-treated with pyrogallol 1,3-dimethyl ether] results in decreased expression of and affects the localization of HSP90B1 protein (PMID 38598786)
- [Sodium Chloride co-treated with Furaldehyde] results in increased expression of and affects the localization of HSPA1A protein (PMID 38598786)
- [Sodium Chloride co-treated with Furaldehyde] results in increased expression of HSPA1A protein (PMID 38598786)
- [Sodium Chloride co-treated with pyrogallol 1,3-dimethyl ether] results in decreased expression of HSPA1A protein (PMID 38598786)
- [Sodium Chloride co-treated with Furaldehyde] results in increased expression of and affects the localization of HSPA4 protein (PMID 38598786)
- [Sodium Chloride co-treated with pyrogallol 1,3-dimethyl ether] results in decreased expression of and affects the localization of HSPA4 protein (PMID 38598786)
- [Sodium Chloride co-treated with Furaldehyde] results in increased expression of and affects the localization of HSPA4L protein (PMID 38598786)
- [Sodium Chloride co-treated with pyrogallol 1,3-dimethyl ether] results in decreased expression of and affects the localization of HSPA4L protein (PMID 38598786)
- [Sodium Chloride co-treated with Furaldehyde] results in increased expression of and affects the localization of HSPA5 protein (PMID 38598786)
- [Sodium Chloride co-treated with Furaldehyde] results in increased expression of HSPA5 protein (PMID 38598786)
- [Sodium Chloride co-treated with pyrogallol 1,3-dimethyl ether] results in decreased expression of and affects the localization of HSPA5 protein (PMID 38598786)
- [Sodium Chloride co-treated with pyrogallol 1,3-dimethyl ether] results in decreased expression of HSPA5 protein (PMID 38598786)
- [Sodium Chloride co-treated with Furaldehyde] results in increased expression of and affects the localization of HSPA8 protein (PMID 38598786)
- [Sodium Chloride co-treated with Furaldehyde] results in increased expression of HSPA8 protein (PMID 38598786)
- [Sodium Chloride co-treated with pyrogallol 1,3-dimethyl ether] results in decreased expression of HSPA8 protein (PMID 38598786)
- [Sodium Chloride co-treated with Furaldehyde] results in increased expression of and affects the localization of HSPA9 protein (PMID 38598786)
- [Sodium Chloride co-treated with pyrogallol 1,3-dimethyl ether] results in decreased expression of and affects the localization of HSPA9 protein (PMID 38598786)
- [Sodium Chloride co-treated with Furaldehyde] results in increased expression of and affects the localization of HSPD1 protein (PMID 38598786)
- [Sodium Chloride co-treated with pyrogallol 1,3-dimethyl ether] results in decreased expression of and affects the localization of HSPD1 protein (PMID 38598786)
- [Sodium Chloride co-treated with Furaldehyde] results in increased expression of and affects the localization of HSPH1 protein (PMID 38598786)
- [Sodium Chloride co-treated with pyrogallol 1,3-dimethyl ether] results in decreased expression of and affects the localization of HSPH1 protein (PMID 38598786)
- [Sodium Chloride co-treated with Furaldehyde] results in decreased expression of HUWE1 protein (PMID 38598786)
- [Sodium Chloride co-treated with Furaldehyde] results in increased expression of and affects the localization of HUWE1 protein (PMID 38598786)
- [Sodium Chloride co-treated with Furaldehyde] results in decreased expression of IARS1 protein (PMID 38598786)
- [Sodium Chloride co-treated with Furaldehyde] results in increased expression of and affects the localization of IARS1 protein (PMID 38598786)
- [Sodium Chloride co-treated with pyrogallol 1,3-dimethyl ether] results in decreased expression of and affects the localization of IARS1 protein (PMID 38598786)
- [Sodium Chloride co-treated with Furaldehyde] results in decreased expression of IARS2 protein (PMID 38598786)
- [Sodium Chloride co-treated with pyrogallol 1,3-dimethyl ether] results in increased expression of IARS2 protein (PMID 38598786)
- [Sodium Chloride co-treated with pyrogallol 1,3-dimethyl ether] results in decreased expression of and affects the localization of IDE protein (PMID 38598786)
- [Sodium Chloride co-treated with Furaldehyde] results in increased expression of and affects the localization of IDH1 protein (PMID 38598786)
- [Sodium Chloride co-treated with Furaldehyde] results in increased expression of IDH1 protein (PMID 38598786)
- [Sodium Chloride co-treated with pyrogallol 1,3-dimethyl ether] results in decreased expression of and affects the localization of IDH1 protein (PMID 38598786)
- [Sodium Chloride co-treated with Furaldehyde] results in increased expression of and affects the localization of IDH2 protein (PMID 38598786)
- [Sodium Chloride co-treated with Furaldehyde] results in decreased expression of IDH3A protein (PMID 38598786)
- [Sodium Chloride co-treated with Furaldehyde] results in increased expression of and affects the localization of IDH3A protein (PMID 38598786)
- [Sodium Chloride co-treated with pyrogallol 1,3-dimethyl ether] results in decreased expression of and affects the localization of IDH3A protein (PMID 38598786)
- [Sodium Chloride co-treated with Furaldehyde] results in increased expression of and affects the localization of IFIT1 protein (PMID 38598786)
- [Sodium Chloride co-treated with pyrogallol 1,3-dimethyl ether] results in decreased expression of and affects the localization of IFIT1 protein (PMID 38598786)
- [Sodium Chloride co-treated with pyrogallol 1,3-dimethyl ether] results in decreased expression of IFIT1 protein (PMID 38598786)
- [Sodium Chloride co-treated with Furaldehyde] results in decreased expression of IGF2BP2 protein (PMID 38598786)
- [Sodium Chloride co-treated with Furaldehyde] results in decreased expression of IGF2BP3 protein (PMID 38598786)
- [Sodium Chloride co-treated with pyrogallol 1,3-dimethyl ether] results in increased expression of IGF2BP3 protein (PMID 38598786)
- [Sodium Chloride co-treated with Furaldehyde] results in increased expression of and affects the localization of IL18 protein (PMID 38598786)
- [Sodium Chloride co-treated with Furaldehyde] results in increased expression of IL18 protein (PMID 38598786)
- [Sodium Chloride co-treated with pyrogallol 1,3-dimethyl ether] results in decreased expression of and affects the localization of IL18 protein (PMID 38598786)
- puerarin inhibits the reaction [Sodium Chloride results in increased expression of IL1B protein] (PMID 37865300)
- SIRT1 protein promotes the reaction [puerarin inhibits the reaction [Sodium Chloride results in increased expression of IL1B protein]] (PMID 37865300)
- [Sodium Chloride co-treated with Furaldehyde] results in increased expression of and affects the localization of IL1RN protein (PMID 38598786)
- [Sodium Chloride co-treated with pyrogallol 1,3-dimethyl ether] results in decreased expression of and affects the localization of IL1RN protein (PMID 38598786)
- puerarin inhibits the reaction [Sodium Chloride results in increased expression of IL6 protein] (PMID 37865300)
- SIRT1 protein promotes the reaction [puerarin inhibits the reaction [Sodium Chloride results in increased expression of IL6 protein]] (PMID 37865300)
- [Sodium Chloride co-treated with Furaldehyde] results in increased expression of ILF2 protein (PMID 38598786)
- [Sodium Chloride co-treated with pyrogallol 1,3-dimethyl ether] results in decreased expression of ILF2 protein (PMID 38598786)
- [Sodium Chloride co-treated with Furaldehyde] results in decreased expression of and affects the localization of ILF3 protein (PMID 38598786)
- [Sodium Chloride co-treated with pyrogallol 1,3-dimethyl ether] results in decreased expression of ILF3 protein (PMID 38598786)
- [Sodium Chloride co-treated with pyrogallol 1,3-dimethyl ether] results in increased expression of and affects the localization of ILF3 protein (PMID 38598786)
- [Sodium Chloride co-treated with Furaldehyde] results in increased expression of and affects the localization of IPO5 protein (PMID 38598786)
- [Sodium Chloride co-treated with pyrogallol 1,3-dimethyl ether] results in decreased expression of and affects the localization of IPO5 protein (PMID 38598786)
- [Sodium Chloride co-treated with Furaldehyde] results in decreased expression of IPO7 protein (PMID 38598786)
- [Sodium Chloride co-treated with Furaldehyde] results in increased expression of and affects the localization of IPO7 protein (PMID 38598786)
- [Sodium Chloride co-treated with pyrogallol 1,3-dimethyl ether] results in decreased expression of and affects the localization of IPO7 protein (PMID 38598786)
- [Sodium Chloride co-treated with Furaldehyde] results in decreased expression of IQGAP1 protein (PMID 38598786)
- [Sodium Chloride co-treated with Furaldehyde] results in increased expression of and affects the localization of IQGAP1 protein (PMID 38598786)
- [Sodium Chloride co-treated with pyrogallol 1,3-dimethyl ether] results in decreased expression of and affects the localization of IQGAP1 protein (PMID 38598786)
- [Sodium Chloride co-treated with Furaldehyde] results in decreased expression of and affects the localization of IRF6 protein (PMID 38598786)
- [Sodium Chloride co-treated with Furaldehyde] results in increased expression of and affects the localization of ISG15 protein (PMID 38598786)
- [Sodium Chloride co-treated with Furaldehyde] results in increased expression of ISG15 protein (PMID 38598786)
- [Sodium Chloride co-treated with pyrogallol 1,3-dimethyl ether] results in decreased expression of and affects the localization of ISG15 protein (PMID 38598786)
- [Sodium Chloride co-treated with pyrogallol 1,3-dimethyl ether] results in decreased expression of ISG15 protein (PMID 38598786)
- [Sodium Chloride co-treated with pyrogallol 1,3-dimethyl ether] results in increased expression of and affects the localization of IST1 protein (PMID 38598786)
- [Sodium Chloride co-treated with Furaldehyde] results in decreased expression of and affects the localization of ITGA2 protein (PMID 38598786)
- [Sodium Chloride co-treated with Furaldehyde] results in increased expression of ITGA2 protein (PMID 38598786)
- [Sodium Chloride co-treated with pyrogallol 1,3-dimethyl ether] results in increased expression of and affects the localization of ITGA2 protein (PMID 38598786)
- [Sodium Chloride co-treated with Furaldehyde] results in decreased expression of and affects the localization of ITGA3 protein (PMID 38598786)
- [Sodium Chloride co-treated with pyrogallol 1,3-dimethyl ether] results in increased expression of and affects the localization of ITGA3 protein (PMID 38598786)
- [Sodium Chloride co-treated with Furaldehyde] results in decreased expression of and affects the localization of ITGA5 protein (PMID 38598786)
- [Sodium Chloride co-treated with pyrogallol 1,3-dimethyl ether] results in increased expression of and affects the localization of ITGA5 protein (PMID 38598786)
- [Sodium Chloride co-treated with Furaldehyde] results in decreased expression of and affects the localization of ITGA6 protein (PMID 38598786)
- [Sodium Chloride co-treated with pyrogallol 1,3-dimethyl ether] results in increased expression of and affects the localization of ITGA6 protein (PMID 38598786)
- [Sodium Chloride co-treated with pyrogallol 1,3-dimethyl ether] results in increased expression of ITGA6 protein (PMID 38598786)
- [Sodium Chloride co-treated with Furaldehyde] results in decreased expression of and affects the localization of ITGAV protein (PMID 38598786)
- [Sodium Chloride co-treated with pyrogallol 1,3-dimethyl ether] results in increased expression of and affects the localization of ITGAV protein (PMID 38598786)
- [Sodium Chloride co-treated with Furaldehyde] results in decreased expression of and affects the localization of ITGB1 protein (PMID 38598786)
- [Sodium Chloride co-treated with Furaldehyde] results in increased expression of ITGB1 protein (PMID 38598786)
- [Sodium Chloride co-treated with pyrogallol 1,3-dimethyl ether] results in increased expression of and affects the localization of ITGB1 protein (PMID 38598786)
- [Sodium Chloride co-treated with Furaldehyde] results in decreased expression of and affects the localization of ITGB4 protein (PMID 38598786)
- [Sodium Chloride co-treated with pyrogallol 1,3-dimethyl ether] results in decreased expression of ITGB4 protein (PMID 38598786)
- [Sodium Chloride co-treated with pyrogallol 1,3-dimethyl ether] results in increased expression of and affects the localization of ITGB4 protein (PMID 38598786)
- [Sodium Chloride co-treated with Furaldehyde] results in decreased expression of and affects the localization of ITGB6 protein (PMID 38598786)
- [Sodium Chloride co-treated with pyrogallol 1,3-dimethyl ether] results in increased expression of and affects the localization of ITGB6 protein (PMID 38598786)
- [Sodium Chloride co-treated with Furaldehyde] results in decreased expression of ITPR3 protein (PMID 38598786)
- [Sodium Chloride co-treated with Furaldehyde] results in increased expression of and affects the localization of ITPR3 protein (PMID 38598786)
- [Sodium Chloride co-treated with pyrogallol 1,3-dimethyl ether] results in decreased expression of and affects the localization of ITPR3 protein (PMID 38598786)
- [Sodium Chloride co-treated with pyrogallol 1,3-dimethyl ether] results in increased expression of ITPR3 protein (PMID 38598786)
- [Sodium Chloride co-treated with Furaldehyde] results in increased expression of and affects the localization of ITPRID2 protein (PMID 38598786)
- [Sodium Chloride co-treated with pyrogallol 1,3-dimethyl ether] results in decreased expression of and affects the localization of ITPRID2 protein (PMID 38598786)
- [Sodium Chloride co-treated with Furaldehyde] results in decreased expression of and affects the localization of IVL protein (PMID 38598786)
- [Sodium Chloride co-treated with Furaldehyde] results in increased expression of IVL protein (PMID 38598786)
- [Sodium Chloride co-treated with pyrogallol 1,3-dimethyl ether] results in decreased expression of IVL protein (PMID 38598786)
- [Sodium Chloride co-treated with Furaldehyde] results in decreased expression of and affects the localization of JPT1 protein (PMID 38598786)
- [Sodium Chloride co-treated with pyrogallol 1,3-dimethyl ether] results in increased expression of and affects the localization of JPT1 protein (PMID 38598786)
- [Sodium Chloride co-treated with Furaldehyde] results in decreased expression of and affects the localization of JPT2 protein (PMID 38598786)
- [Sodium Chloride co-treated with pyrogallol 1,3-dimethyl ether] results in increased expression of and affects the localization of JPT2 protein (PMID 38598786)
- [Sodium Chloride co-treated with Furaldehyde] results in decreased expression of JUP protein (PMID 38598786)
- [Sodium Chloride co-treated with pyrogallol 1,3-dimethyl ether] results in decreased expression of and affects the localization of JUP protein (PMID 38598786)
- [Sodium Chloride co-treated with pyrogallol 1,3-dimethyl ether] results in increased expression of JUP protein (PMID 38598786)
- [Sodium Chloride co-treated with Furaldehyde] results in increased expression of and affects the localization of KARS1 protein (PMID 38598786)
- [Sodium Chloride co-treated with pyrogallol 1,3-dimethyl ether] results in decreased expression of KHDRBS1 protein (PMID 38598786)
- [Sodium Chloride co-treated with pyrogallol 1,3-dimethyl ether] results in increased expression of and affects the localization of KHDRBS1 protein (PMID 38598786)
- [Sodium Chloride co-treated with Furaldehyde] results in decreased expression of and affects the localization of KHSRP protein (PMID 38598786)
